oxilofrine
Gallus gallus, Comparative Toxicogenomics Database, MeSH C026055

Effects on cell and tissue processes:
- oxilofrine results in decreased positive regulation of angiogenesis, in Chick Embryo, Chorioallantoic Membrane (PMID 20643105)
